Curated chemical-gene interactions, Comparative Toxicogenomics Database
Organism: Macaca fascicularis

Effects on cell and tissue processes:
- the compound results in increased cell death, in Blood, Lymphocytes (PMID 17211896)

Compound: AG-012986 (MeSH C512484)
